Organism: Homo sapiens

Regulation collected from pathway and interaction resources:
1. FOXP3 (Forkhead box protein P3) regulates transcription of [this gene product] [HTRIdb; PMID 20554955]

Intercellular roles and location: intracellular

Target: TK2
Identifier: O00142
Protein name: Thymidine kinase 2, mitochondrial